Organism: Bacillus cereus (strain ZK / E33L)

Sub-pathway: L-valine from pyruvate
Step 2 of 4: Ketol-acid reductoisomerase (NADP(+)) 1, gene ilvC1 (BCE33L1284), UniProt Q63DX9, EC 1.1.1.86
  (2R)-2,3-dihydroxy-3-methylbutanoate + NADP(+) = (2S)-2-acetolactate + NADPH + H(+) [RHEA:22068]
  (2R,3R)-2,3-dihydroxy-3-methylpentanoate + NADP(+) = (S)-2-ethyl-2-hydroxy-3-oxobutanoate + NADPH + H(+) [RHEA:13493]
  Cofactors: Mg(2+)
  Evidence for the pathway: by sequence model
Step 2 of 4: Ketol-acid reductoisomerase (NADP(+)) 2, gene ilvC2 (BCE33L1668), UniProt Q63CV4, EC 1.1.1.86
  (2R)-2,3-dihydroxy-3-methylbutanoate + NADP(+) = (2S)-2-acetolactate + NADPH + H(+) [RHEA:22068]
  (2R,3R)-2,3-dihydroxy-3-methylpentanoate + NADP(+) = (S)-2-ethyl-2-hydroxy-3-oxobutanoate + NADPH + H(+) [RHEA:13493]
  Cofactors: Mg(2+)
  Function: Involved in the biosynthesis of branched-chain amino acids (BCAA). Catalyzes an alkyl-migration followed by a ketol-acid reduction of (S)-2-acetolactate (S2AL) to yield (R)-2,3-dihydroxy-isovalerate. In the isomerase reaction, S2AL is rearranged via a Mg-dependent methyl migration to produce 3-hydroxy-3-methyl-2-ketobutyrate (HMKB). In the reductase reaction, this 2-ketoacid undergoes a metal-dependent reduction by NADPH to yield (R)-2,3-dihydroxy-isovalerate.
  Evidence for the pathway: by sequence model
Step 3 of 4: Dihydroxy-acid dehydratase, gene ilvD (BCE33L1669), UniProt Q63CV3, EC 4.2.1.9
  (2R)-2,3-dihydroxy-3-methylbutanoate => 3-methyl-2-oxobutanoate + H2O [RHEA:24809]
  (2R,3R)-2,3-dihydroxy-3-methylpentanoate => (S)-3-methyl-2-oxopentanoate + H2O [RHEA:27694]
  Cofactors: [2Fe-2S] cluster, Mg(2+)
  Function: Functions in the biosynthesis of branched-chain amino acids. Catalyzes the dehydration of (2R,3R)-2,3-dihydroxy-3-methylpentanoate (2,3-dihydroxy-3-methylvalerate) into 2-oxo-3-methylpentanoate (2-oxo-3-methylvalerate) and of (2R)-2,3-dihydroxy-3-methylbutanoate (2,3-dihydroxyisovalerate) into 2-oxo-3-methylbutanoate (2-oxoisovalerate), the penultimate precursor to L-isoleucine and L-valine, respectively.
  Evidence for the pathway: by sequence model

Pathway: L-valine biosynthesis (amino-acid biosynthesis) in Bacillus cereus (strain ZK / E33L).
